Peptidoglycan biosynthesis in Rhodopseudomonas palustris (strain HaA2)

Class: Cell wall biogenesis

Member: Phospho-N-acetylmuramoyl-pentapeptide-transferase, gene mraY (RPB_1991), UniProt Q2IYL1, EC 2.7.8.13
  UDP-N-acetyl-alpha-D-muramoyl-L-alanyl-gamma-D-glutamyl-meso-2,6-diaminopimeloyl-D-alanyl-D-alanine + di-trans,octa-cis-undecaprenyl phosphate = di-trans,octa-cis-undecaprenyl diphospho-N-acetyl-alpha-D-muramoyl-L-alanyl-D-glutamyl-meso-2,6-diaminopimeloyl-D-alanyl-D-alanine + UMP [RHEA:28386]
  Cofactors: Mg(2+)
  Location: Cell inner membrane; Multi-pass membrane protein
  Function: Catalyzes the initial step of the lipid cycle reactions in the biosynthesis of the cell wall peptidoglycan: transfers peptidoglycan precursor phospho-MurNAc-pentapeptide from UDP-MurNAc-pentapeptide onto the lipid carrier undecaprenyl phosphate, yielding undecaprenyl-pyrophosphoryl-MurNAc-pentapeptide, known as lipid I.
  Evidence for the pathway: by sequence model
Member: Biosynthetic peptidoglycan transglycosylase, gene mtgA (RPB_0515), UniProt Q2J2T4, EC 2.4.99.28
  [GlcNAc-(1->4)-Mur2Ac(oyl-L-Ala-gamma-D-Glu-L-Lys-D-Ala-D-Ala)](n)-di-trans,octa-cis-undecaprenyl diphosphate + beta-D-GlcNAc-(1->4)-Mur2Ac(oyl-L-Ala-gamma-D-Glu-L-Lys-D-Ala-D-Ala)-di-trans,octa-cis-undecaprenyl diphosphate = [GlcNAc-(1->4)-Mur2Ac(oyl-L-Ala-gamma-D-Glu-L-Lys-D-Ala-D-Ala)](n+1)-di-trans,octa-cis-undecaprenyl diphosphate + di-trans,octa-cis-undecaprenyl diphosphate + H(+) [RHEA:23708]
  Location: Cell inner membrane; Single-pass membrane protein
  Evidence for the pathway: by sequence model
Member: UDP-N-acetylglucosamine 1-carboxyvinyltransferase, gene murA (RPB_4352), UniProt Q2IRX1, EC 2.5.1.7
  phosphoenolpyruvate + UDP-N-acetyl-alpha-D-glucosamine = UDP-N-acetyl-3-O-(1-carboxyvinyl)-alpha-D-glucosamine + phosphate [RHEA:18681]
  Location: Cytoplasm
  Evidence for the pathway: by sequence model
Member: UDP-N-acetylenolpyruvoylglucosamine reductase, gene murB (RPB_1998), UniProt Q2IYK4, EC 1.3.1.98
  UDP-N-acetyl-alpha-D-muramate + NADP(+) = UDP-N-acetyl-3-O-(1-carboxyvinyl)-alpha-D-glucosamine + NADPH + H(+) [RHEA:12248]
  Cofactors: FAD
  Location: Cytoplasm
  Evidence for the pathway: by sequence model
Member: UDP-N-acetylmuramate--L-alanine ligase, gene murC (RPB_1996), UniProt Q2IYK6, EC 6.3.2.8
  UDP-N-acetyl-alpha-D-muramate + L-alanine + ATP = UDP-N-acetyl-alpha-D-muramoyl-L-alanine + ADP + phosphate + H(+) [RHEA:23372]
  Location: Cytoplasm
  Function: Cell wall formation.
  Evidence for the pathway: by sequence model
Member: UDP-N-acetylmuramoylalanine--D-glutamate ligase, gene murD (RPB_1992), UniProt Q2IYL0, EC 6.3.2.9
  UDP-N-acetyl-alpha-D-muramoyl-L-alanine + D-glutamate + ATP = UDP-N-acetyl-alpha-D-muramoyl-L-alanyl-D-glutamate + ADP + phosphate + H(+) [RHEA:16429]
  Location: Cytoplasm
  Function: Cell wall formation. Catalyzes the addition of glutamate to the nucleotide precursor UDP-N-acetylmuramoyl-L-alanine (UMA).
  Evidence for the pathway: by sequence model
Member: UDP-N-acetylglucosamine--N-acetylmuramyl-(pentapeptide) pyrophosphoryl-undecaprenol N-acetylglucosamine transferase, gene murG (RPB_1994), UniProt Q2IYK8, EC 2.4.1.227
  di-trans,octa-cis-undecaprenyl diphospho-N-acetyl-alpha-D-muramoyl-L-alanyl-D-glutamyl-meso-2,6-diaminopimeloyl-D-alanyl-D-alanine + UDP-N-acetyl-alpha-D-glucosamine = di-trans,octa-cis-undecaprenyl diphospho-[N-acetyl-alpha-D-glucosaminyl-(1->4)]-N-acetyl-alpha-D-muramoyl-L-alanyl-D-glutamyl-meso-2,6-diaminopimeloyl-D-alanyl-D-alanine + UDP + H(+) [RHEA:31227]
  Location: Cell inner membrane; Peripheral membrane protein; Cytoplasmic side
  Evidence for the pathway: by sequence model
